Hypothetical model representing the role of AtMIN7 involved in the cuticle formation and cuticle-associated defense response
Deciphering the Novel Role of AtMIN7 in Cuticle Formation and Defense against the Bacterial Pathogen Infection. Zhenzhen Zhao, et al. Int J Mol Sci. 2020 Aug;21(15):5547. PMC7432873, F8

Hypothetical model representing the role of AtMIN7 involved in the cuticle formation and cuticle-associated defense response. The fatty acyl groups (C16/C18 FAs) are generated in the plastid, which are exported from the plastid to the ER as C16/C18-CoA. In the ER, C16/C18-CoA are synthesized as wax and cutin precursors [,]. The intracellular transport pathway for wax- and cutin-related components from the ER to the plasma membrane (PM) are predicted by several putative mechanisms, one of which is the Golgi or TGN-mediated secretory pathway [,,,]. Multivesicular bodies (MVBs) are the late endosomes in plants, which can form intraluminal vesicles involved in the delivery of defense cargoes upon the pathogen infection [,]. Here, MVBs might be involved in the intracellular transport of the wax- and cutin-related components. The extracellular export of the wax- and cutin-related components across the PM and cell wall of Arabidopsis is predicted to be carried out by the ATP-binding cassette (ABC) transporters and lipid transfer proteins (LTPs) [,,]. However, very limited knowledge was known for the detailed mechanisms. TGN/EE serves as a key sorting station at the intersection of secretory and endocytic pathways []. ARF-GEF proteins play a critical role in vesicle budding and vesicular protein sorting [,]. In the present study, the TGN/EE-localized AtMIN7, an Arabidopsis ARF-GEF, is discovered to be critical for the cutin formation, which may play important roles in the sorting, assembling, or delivering cutin precursors or other related important components, such as the proteins and enzymes, involved in cutin formation through the intracellular trafficking pathway. Moreover, AtMIN7 might be involved in hormones (SA, JA, and ABA) biosynthesis, and also might be associated with the integration between plant hormones (specifically for SA, JA, and ABA) and plant cuticle for the defense against the Pto DC3000 pathogen infection in Arabidopsis plants. The detailed mechanisms are not well known, which need to be further investigated. FAE: fatty acid elongase; ABCG: ATP-binding cassette (ABC) transporter; LTP: lipid transfer protein; LACS: long-chain acyl-CoA synthetase; ER: endoplasmic reticulum; PM: plasma membrane; TGN/EE: trans-Golgi network/early endosome; MVB: multivesicular body. Solid arrows represent the well-studied mechanisms and pathways currently known. Question marks and dotted arrows indicate the unknown or hypothetical mechanisms and pathways.
